Organism: Homo sapiens
Source: DGIdb, category

Members (558):
1. ABHD10, ACE, ACE2, ACR, ACY1, ADAM10, ADAM11, ADAM12, ADAM15, ADAM17, ADAM18, ADAM19, ADAM2, ADAM20, ADAM21, ADAM22, ADAM23, ADAM28, ADAM29, ADAM30, ADAM32, ADAM33, ADAM7, ADAM8, ADAM9, ADAMDEC1, ADAMTS1, ADAMTS10, ADAMTS12, ADAMTS13, ADAMTS14, ADAMTS15, ADAMTS16, ADAMTS17, ADAMTS18, ADAMTS19, ADAMTS2, ADAMTS20, ADAMTS3, ADAMTS4, ADAMTS5, ADAMTS6, ADAMTS7, ADAMTS8, ADAMTS9, AEBP1, AFG3L2, AGBL1, AGBL2, AGBL3
2. AGBL4, AGBL5, AGTPBP1, AMZ1, AMZ2, ANPEP, APEH, APH1B, ASPRV1, ASTL, ATG4A, ATG4B, ATG4C, ATG4D, ATP23, ATXN3, ATXN3L, AZU1, BACE1, BACE2, BAP1, BLMH, BMP1, BRCC3, C1R, C1RL, C1S, C2, CAPN1, CAPN10, CAPN11, CAPN12, CAPN13, CAPN14, CAPN15, CAPN2, CAPN3, CAPN5, CAPN6, CAPN7, CAPN8, CAPN9, CARD8, CASP1, CASP10, CASP12, CASP14, CASP2, CASP3, CASP4
3. CASP5, CASP6, CASP7, CASP8, CASP9, CELA1, CELA2A, CELA2B, CELA3A, CELA3B, CFAP44, CFB, CFD, CFI, CIROP, CLPP, CLTRN, CMA1, CNDP1, CNDP2, COPS5, COPS6, CORIN, CPA1, CPA2, CPA3, CPA4, CPA5, CPA6, CPB1, CPB2, CPD, CPE, CPM, CPN1, CPN2, CPO, CPQ, CPVL, CPXM1, CPXM2, CPZ, CTRB1, CTRB2, CTRC, CTRL, CTSA, CTSB, CTSC, CTSD
4. CTSE, CTSF, CTSG, CTSH, CTSK, CTSL, CTSL3P, CTSO, CTSS, CTSV, CTSW, CTSZ, CYLD, DCD, DESI1, DESI2, DHH, DNPEP, DPEP1, DPEP2, DPEP3, DPP10, DPP3, DPP4, DPP6, DPP7, DPP8, DPP9, ECE1, ECE2, ECEL1, EIF3F, ELANE, ENDOU, ENPEP, ERAP1, ERAP2, ERMP1, ESPL1, F10, F11, F12, F2, F7, F9, FAM111A, FAM111B, FAP, FOLH1, FOLH1B
5. FURIN, GGH, GGT1, GGT2P, GGT5, GGT6, GGT7, GGTLC1, GGTLC2, GGTLC3, GZMA, GZMB, GZMH, GZMK, GZMM, HABP2, HGF, HGFAC, HM13, HMCES, HP, HPN, HPR, HTRA1, HTRA2, HTRA3, HTRA4, IDE, IHH, IMMP1L, IMMP2L, JOSD1, JOSD2, KEL, KLK1, KLK10, KLK11, KLK12, KLK13, KLK14, KLK15, KLK2, KLK3, KLK4, KLK5, KLK6, KLK7, KLK8, KLK9, KLKB1
6. KLKP1, KY, LACTB, LAP3, LGMN, LMLN, LNPEP, LONP1, LONP2, LPA, LTA4H, LTF, LVRN, MALT1, MASP1, MASP2, MBTPS1, MBTPS2, MEP1A, MEP1B, MEST, METAP1, METAP1D, METAP2, MIP, MIPEP, MME, MMEL1, MMP1, MMP10, MMP11, MMP12, MMP13, MMP14, MMP15, MMP16, MMP17, MMP19, MMP2, MMP20, MMP21, MMP23B, MMP24, MMP25, MMP26, MMP27, MMP28, MMP3, MMP7, MMP8
7. MMP9, MPND, MST1, MST1L, MYRF, MYSM1, NAALAD2, NAALADL1, NAALADL2, NAPSA, NLN, NLRP1, NPEPL1, NPEPPS, NRDC, OMA1, OSGEP, OSGEPL1, OTUB1, OTUB2, OTUD5, OTUD7A, OTUD7B, OVCH1, OVCH2, PAMR1, PAN2, PAPPA, PAPPA2, PARK7, PARL, PCSK1, PCSK2, PCSK4, PCSK5, PCSK6, PCSK7, PCSK9, PEPD, PGA3, PGA4, PGA5, PGC, PGPEP1, PGPEP1L, PHEX, PIGK, PITRM1, PLAT, PLAU
8. PLG, PM20D1, PM20D2, PMPCA, PMPCB, PRCP, PREP, PREPL, PROC, PROZ, PRPF8, PRSS1, PRSS12, PRSS16, PRSS2, PRSS21, PRSS22, PRSS23, PRSS27, PRSS29P, PRSS3, PRSS33, PRSS35, PRSS36, PRSS37, PRSS38, PRSS3P2, PRSS41, PRSS42P, PRSS45P, PRSS46P, PRSS47P, PRSS48, PRSS50, PRSS53, PRSS54, PRSS55, PRSS56, PRSS57, PRSS58, PRSS8, PRTN3, PSEN1, PSEN2, PSMA1, PSMA2, PSMA3, PSMA4, PSMA5, PSMA6
9. PSMA7, PSMA8, PSMB1, PSMB10, PSMB11, PSMB2, PSMB3, PSMB4, PSMB5, PSMB6, PSMB7, PSMB8, PSMB9, PSMC1, PSMC2, PSMC5, PSMD14, PSMD7, QPCT, RCE1, RELN, REN, RHBDD1, RHBDL1, RHBDL2, RHBDL3, RNPEP, RNPEPL1, SCPEP1, SCRN1, SCRN2, SCRN3, SEC11A, SEC11B, SEC11C, SENP1, SENP2, SENP3, SENP5, SENP6, SENP7, SENP8, SHH, SPCS1, SPCS2, SPCS3, SPG7, SPPL2A, SPPL2B, SPPL2C
10. SPPL3, ST14, STAMBP, STAMBPL1, TASP1, TFRC, TGM2, THOP1, TINAG, TINAGL1, TLL1, TLL2, TMPRSS11A, TMPRSS11B, TMPRSS11D, TMPRSS11E, TMPRSS11F, TMPRSS12, TMPRSS13, TMPRSS15, TMPRSS2, TMPRSS3, TMPRSS4, TMPRSS5, TMPRSS6, TMPRSS7, TMPRSS9, TNFAIP3, TNFAIP8, TPP1, TPP2, TPSAB1, TPSB2, TPSD1, TPSG1, TRHDE, TYSND1, UCHL1, UCHL3, UCHL5, UFSP1, UFSP2, UNC5CL, USP1, USP10, USP11, USP12, USP13, USP14, USP15
11. USP16, USP17L1, USP17L2, USP17L24, USP17L3, USP17L5, USP17L6P, USP18, USP19, USP2, USP20, USP21, USP22, USP24, USP25, USP26, USP27X, USP28, USP29, USP3, USP30, USP31, USP32, USP33, USP34, USP35, USP36, USP37, USP38, USP39, USP4, USP40, USP42, USP43, USP44, USP45, USP46, USP47, USP48, USP49, USP5, USP50, USP51, USP53, USP54, USP6, USP7, USP8, USP9X, USP9Y
12. VCPIP1, XPNPEP1, XPNPEP2, XPNPEP3, YME1L1, YOD1, ZMPSTE24, ZRANB1

Category: PROTEASE